Relations of Homo sapiens ADAM8 in Comparative Toxicogenomics Database, through Pathway Commons
Gene-to-gene relations here were derived automatically, often by joining two papers through a shared chemical. They need not mean that one gene acts on the other.

ADAM8 has its expression controlled by TGFB1 [PMID 30165855]; TNF [PMID 18560533].
ADAM8 is affected by 17beta-estradiol [PMID 30165855]; 2,2',5,5'-tetrachlorobiphenyl [PMID 36804509]; N-methyl-4-phenylpyridinium [PMID 32870474]; Zinc deficiency [PMID 16979875]; all-trans-retinoic acid [PMID 23724009]; aristolochic acid A [PMID 33212167]; azoxystrobin [PMID 33512557]; benzo[a]pyrene [PMID 27901495]; bisphenol A [PMID 31601247]; cadmium dichloride [PMID 18560533]; calcitriol [PMID 26485663]; copper(II) sulfate [PMID 19549813]; deguelin [PMID 33512557]; endosulfan [PMID 26615145]; entinostat [PMID 32870474]; iron dichloride [PMID 35984750]; methotrexate [PMID 24449571]; nickel atom [PMID 25583101]; ozone [PMID 23033980, 35430440]; phenytoin [PMID 14741686]; phorbol 13-acetate 12-myristate [PMID 16979875]; picoxystrobin [PMID 33512557]; rotenone [PMID 32870474, 33512557]; silicon dioxide [PMID 22300531, 23806026, 25351596]; tebufenpyrad [PMID 33512557].
ADAM8 is affected by temozolomide [PMID 31758290]; tris(2-butoxyethyl) phosphate [PMID 29024780]; valproic acid [PMID 29154799].